Unraveling Let-7f in oncology: a tumor suppressor with emerging clinical significance
Unraveling Let-7f in oncology: a tumor suppressor with emerging clinical significance. Jianhua Deng, et al. Front Cell Dev Biol. 2026 May 29;14(NA). PMC13260257, F0

Schematic overview of let-7f functions in the tumor microenvironment, metabolic reprogramming, and cancer hallmark suppression (A) Let-7f regulates multiple components of the tumor microenvironment (TME), including stromal cells, angiogenesis, immune cells, and metabolism (B) Let-7f is also involved in tumor metabolic reprogramming. It affects glucose metabolism (ATP production), fatty acid/lipid metabolism, and amino acid metabolism, thereby modulating the metabolic adaptation of tumor cells. Through these regulatory actions, let-7f influences key signaling pathways (C) and directly targets specific genes such as ADAMTS1 and MYH9 (D), ultimately leading to the inhibition of tumor cell proliferation, stemness, invasion, and metastasis, exerting broad tumor-suppressive effects across various cancer hallmarks
